MKS1
Organism: Homo sapiens
Protein name: Tectonic-like complex member MKS1

Ligands in cell-cell communication lists:
- TCTN1 (Tectonic-1): listed by Cellinker (via LIANA)